Pathway: L-rhamnose degradation
Organism: Salmonella agona (strain SL483)

Class: Carbohydrate degradation

Sub-pathway: glycerone phosphate from L-rhamnose
Step 1 of 3: L-rhamnose isomerase, gene rhaA (SeAg_B4289), UniProt B5F0M7, EC 5.3.1.14
  L-rhamnopyranose = L-rhamnulose [RHEA:23160]
  Cofactors: Mn(2+)
  Location: Cytoplasm
  Function: Catalyzes the interconversion of L-rhamnose and L-rhamnulose.
  Evidence for the pathway: by sequence model
Step 2 of 3: Rhamnulokinase, gene rhaB (SeAg_B4290), UniProt B5F0M8, EC 2.7.1.5
  L-rhamnulose + ATP = L-rhamnulose 1-phosphate + ADP + H(+) [RHEA:20117]
  Cofactors: Mg(2+)
  Evidence for the pathway: by sequence model
Step 3 of 3: Rhamnulose-1-phosphate aldolase, gene rhaD (SeAg_B4288), UniProt B5F0M6, EC 4.1.2.19
  L-rhamnulose 1-phosphate = (S)-lactaldehyde + dihydroxyacetone phosphate [RHEA:19689]
  Cofactors: Zn(2+)
  Location: Cytoplasm
  Function: Catalyzes the reversible cleavage of L-rhamnulose-1-phosphate to dihydroxyacetone phosphate (DHAP) and L-lactaldehyde.
  Evidence for the pathway: by sequence model
